# SMC1A (structural maintenance of chromosomes 1A)

Organism: Homo sapiens
Source: PhosphoSitePlus regulatory sites

Modified sites with a known effect (2):
- S957 phosphorylation: ISQEEGSsQGEDSVS | domain SMC_N | function: molecular association, regulation; intracellular localization | process: cell cycle regulation; cytoskeletal reorganization | protein binding: RAE1 (induced) | PMID 11877376; 11877377; 18832153; 21757780
- S966 phosphorylation: GEDSVSGsQRISSIY | domain SMC_N | function: molecular association, regulation; intracellular localization | process: cell cycle regulation; cytoskeletal reorganization | protein binding: RAE1 (induced) | PMID 11877376; 11877377; 18832153

Protein type: DNA replication; RNA splicing
UniProt: Q14683
